MNXR196692: 3-oxo-23,24-bisnorchol-4,17(20)-dien-22-oyl-CoA hydratase

Reaction: 17-hydroxy-3-oxo-4-pregnane-20-carboxyl-CoA (MNXM10076) = 3-oxo-23,24-bisnorchol-4,17(20)-dien-22-oyl-CoA (MNXM1363384) + H2O (WATER)
Mass and charge balanced.
Compounds:
- 17-hydroxy-3-oxo-4-pregnane-20-carboxyl-CoA (MNXM10076; metacycM:CPD-13752), C43H62N7O19P3S, charge -4, SMILES C[C@H](C(=O)SCCNC(=O)CCNC(=O)[C@H](O)C(C)(C)COP(=O)([O-])OP(=O)([O-])OC[C@H]1O[C@@H](N2C=NC3=C2N=CN=C3N)[C@H](O)[C@@H]1OP(=O)([O-])[O-])[C@@]1(O)CC[C@H]2[C@@H]3CCC4=CC(=O)CC[C@]4(C)[C@H]3CC[C@@]21C
- 3-oxo-23,24-bisnorchol-4,17(20)-dien-22-oyl-CoA (MNXM1363384; metacycM:CPD-13751), C43H60N7O18P3S, charge -4, SMILES C/C(C(=O)SCCNC(=O)CCNC(=O)[C@H](O)C(C)(C)COP(=O)([O-])OP(=O)([O-])OC[C@H]1O[C@@H](N2C=NC3=C2N=CN=C3N)[C@H](O)[C@@H]1OP(=O)([O-])[O-])=C1/CC[C@H]2[C@@H]3CCC4=CC(=O)CC[C@]4(C)[C@H]3CC[C@]12C
- H2O (WATER; mnx:WATER), H2O, charge 0, SMILES [H]O[H]
EC numbers: 4.2.1; 4.2.1.-

The same reaction in each source database:
- MetaCyc RXN-12744: 17-hydroxy-3-oxo-4-pregnane-20-carboxyl-CoA <= 3-oxo-23,24-bisnorchol-4,17(20)-dien-22-oyl-CoA + H2O
- ModelSEED rxn23147 (3-oxo-23,24-bisnorchol-4,17(20)-dien-22-oyl-CoA hydratase; RXN-12744.c): 3-oxo-23,24-bisnorchol-4-en-17-ol-22-oyl-CoA = H2O + 3-oxo-23,24-bisnorchol-4,17(20)-dien-22-oyl-CoA
